Ortholog: heterogeneous nuclear ribonucleoprotein G
KEGG ortholog K12885
Symbol: RBMX, HNRNPG

[Pathways]
Spliceosome (map03040)

[Diseases]
X-linked syndromic intellectual developmental disorder (H00658)

[Functional classification]
KEGG Orthology (KO) > Brite Hierarchies > Protein families: genetic information processing > Spliceosome
Spliceosome > Common components > Common spliceosomal components > hnRNP proteins

[Genes in model organisms]
Homo sapiens (human): RBMXL3, RBMXL2, RBMX, RBMXL1
Mus musculus (house mouse): Rbmx
Rattus norvegicus (rat): Rbmx
Danio rerio (zebrafish): rbmx

[References]
Kanhoush R et al. Novel domains in the hnRNP G/RBMX protein with distinct roles in RNA binding and targeting nascent transcripts. Nucleus 1:109-22 (2010) doi:10.4161/nucl.1.1.10857
